demethylmenaquinol-4 biosynthesis

Organisms with evidence: not recorded in this copy
Source: MetaCyc

Identifier: PWY-7997
Synonyms: DMK-4 biosynthesis; demethylmenaquinone-4 biosynthesis
Pathway class: Demethylmenaquinol Biosynthesis
Expected taxonomic range: Rhodophyta; Plasmodiidae; Cyanobacteriota; Bacillariophyta

Reaction steps:
1. geranylgeranyl diphosphate + 1,4-dihydroxy-2-naphthoate + H+ => demethylmenaquinol-4 + diphosphate + CO2 (EC 2.5.1.74; RXN-19668)
   no enzyme is linked to this step in the database
